A human disease entry

Genes:
  (NPCA3) MST1R (macrophage stimulating 1 receptor)
  RASSF1 (promoter hypermethylation) (Ras association domain family member 1)
  CDKN2A (promoter hypermethylation) (cyclin dependent kinase inhibitor 2A)
  BCL2 (overexpression) (BCL2 apoptosis regulator)
  EDNRB (promoter hypermethylation) (endothelin receptor type B)
  CADM1 (promoter hypermethylation) (cell adhesion molecule 1)
  CDH1 (decreased expression) (cadherin 1)

Pathogens:
  Human herpesvirus 4 (Epstein-Barr virus)

Pathways:
  Epstein-Barr virus infection (hsa05169)

Networks:
  TNF signaling (nt06516)
  TLR signaling (nt06517)
  JAK-STAT signaling (nt06518)
  RLR signaling (nt06519)
  Apoptosis (nt06524)
  TCR/BCR signaling (nt06537)

Drugs:
  Toripalimab
  Penpulimab

The disease described above: Nasopharyngeal cancer
KEGG disease H00054
Category: Cancer

Nasopharyngeal carcinoma (NPC) is a rare disease in most parts of the world, with an age-standardised annual incidence of less than 1 per 100000. However, in Southern China, parts of Southeast Asia and the Mediterranean basin, NPC is an endemic disease with an incidence of 10-30 per 100000. Genome-wide studies have unravelled multiple chromosomal abnormalities with involvement of specific oncogenes and tumor suppressor genes. Alterations of genes such as Ras association domain family 1A (RASSF1A), p16/INK4A, p14/ARF suggest that multiple cellular pathways were dysregulated in the NPC cells. Studies on the precancerous lesions revealed early genetic changes and a critical role of Epstein- Barr virus (EBV) latent infection in the development of this cancer.

Classification:
  Human diseases in ICD-11 classification > 02 Neoplasms > Malignant neoplasms, except primary neoplasms of lymphoid, haematopoietic, central nervous system or related tissues > Malignant neoplasms, stated or presumed to be primary, of specified sites, except of lymphoid, haematopoietic, central nervous system or related tissues > Malignant neoplasms of lip, oral cavity or pharynx > 2B6B  Malignant neoplasms of nasopharynx
  Pathway-based classification of diseases > Signal transduction > nt06518  JAK-STAT signaling
  Pathway-based classification of diseases > Signal transduction > nt06516  TNF signaling
  Pathway-based classification of diseases > Cellular processes > nt06524  Apoptosis
  Pathway-based classification of diseases > Immune system > nt06517  TLR signaling
  Pathway-based classification of diseases > Immune system > nt06519  RLR signaling
  Pathway-based classification of diseases > Immune system > nt06537  TCR/BCR signaling

Cross-references:
  ICD-11: 2B6B
  MeSH: D009303
  OMIM: 617075

References:
  Dai W et al. Whole-exome sequencing identifies MST1R as a genetic susceptibility gene in nasopharyngeal carcinoma. Proc Natl Acad Sci U S A 113:3317-22 (2016) PMID:26951679 [NPCA3]
  Lo KW and Huang DP. Genetic and epigenetic changes in nasopharyngeal carcinoma. Semin Cancer Biol 12:451-62 (2002) PMID:12450731 [GENE]
  Chan AT. Head and neck cancer: treatment of nasopharyngeal cancer. Ann Oncol 16 Suppl 2:ii265-8 (2005) doi:10.1093/annonc/mdi732
  Young LS and Rickinson AB. Epstein-Barr virus: 40 years on. Nat Rev Cancer 4:757-68 (2004) doi:10.1038/nrc1452
